Transferred to 1.14.14.182
EC 1.14.13.147
Class: Oxidoreductases > Acting on paired donors, with incorporation or reduction of molecular oxygen > With NADH or NADPH as one donor, and incorporation of one atom of oxygen into the other donor

Reactions in KEGG:
Taxusin + [Reduced NADPH---hemoprotein reductase] + Oxygen <=> 7beta-Hydroxytaxusin + [Oxidized NADPH---hemoprotein reductase] + H2O (R09868)

Comment:
Transferred entry: taxoid 7beta-hydroxylase. Now EC 1.14.14.182, taxoid 7beta-hydroxylase

History:
EC 1.14.13.147 created 2012, deleted 2022
